7,8-dihydroneopterin triphosphate biosynthesis in Bacillus cereus (strain B4264)

Class: Cofactor biosynthesis

Sub-pathway: 7,8-dihydroneopterin triphosphate from GTP
Step 1 of 1: GTP cyclohydrolase 1, gene folE (BCB4264_A1567), UniProt B7HHR5, EC 3.5.4.16
  GTP + H2O = 7,8-dihydroneopterin 3'-triphosphate + formate + H(+) [RHEA:17473]
  Evidence for the pathway: by sequence model
